Automatic matches of the figure's words to Homo sapiens gene names (unchecked): PRKAR2B, PRKACA, PRKACB, PRKACG, PRKAR1A, PRKAR1B, PRKAR2A

Caption: A working model for stress-induced bradyzoite differentiation. Stress conditions, including pH shock and exposure to nitric oxide, result in elevation of cAMP and cGMP (in response to nitric oxide) within host cells. Host cell stress and cAMP response genes are induced. Stress also induces formation of cAMP within the parasite by adenylate cyclase, which may be coupled to a receptor that senses an extracellular signaling molecule or nutrient. cAMP activates PKA and leads to transcription of bradyzoite-specific genes. Prolonged cAMP also activates pathways inhibitory to bradyzoite differentiation. TPK3, a GSK3 family member, may also interact with the PKA signaling pathway as seen in other stress-induced differentiation models such as Dictyostelium. PVM, parasitophorous vacuole membrane.
Paper: Cyclic Nucleotide Signaling in Toxoplasma gondii Bradyzoite Differentiation. Laura A. Kirkman, et al. Infect Immun. 2001 Jan;69(1):148-153. PMC97866, F3
Pathway figure: A working model for stress-induced bradyzoite differentiation
